A KEGG ortholog group

Reactions catalysed:
  [Protein]-S-sulfanyl-L-cysteine + Sulfoacetaldehyde + 4 Reduced ferredoxin + 4 H+ <=> [Protein]-L-cysteine + Coenzyme M + 4 Oxidized ferredoxin (R09153)

Pathways:
  Methane metabolism (map00680)
  Metabolic pathways (map01100)
  Microbial metabolism in diverse environments (map01120)

Functional classification:
  Enzymes > 2. Transferases > 2.8  Transferring sulfur-containing groups > 2.8.1  Sulfurtransferases > 2.8.1.17  this ortholog

Name of this ortholog: sulfoacetaldehyde sulfurtransferase
KEGG ortholog K28715
Symbol: comF
EC: 2.8.1.17

Cross-references:
  COG: COG1900 COG2221

References:
  White RH. Identification of an Enzyme Catalyzing the Conversion of Sulfoacetaldehyde to 2-Mercaptoethanesulfonic Acid in Methanogens. Biochemistry 58:1958-1962 (2019) doi:10.1021/acs.biochem.9b00176
